Long-Chain-Acyl-Ethyl-Esters (cpd27420) in ModelSEED biochemistry

formula C15H29O2R, charge 0; SMILES *CCCCCCCCCCCCC(=O)OCC

Synonyms: a long-chain acyl ethyl ester; a long-chain acyl-ethyl ester

MetaCyc Long-Chain-Acyl-Ethyl-Esters

Formed in:
- Ethanol + Long-Chain-Acyl-CoAs <=> CoA + Long-Chain-Acyl-Ethyl-Esters (rxn47539)
Consumed in:
- H2O + Long-Chain-Acyl-Ethyl-Esters <=> H+ + Ethanol + Long-Chain-Fatty-Acids (rxn19695, EC 3.1.1.67)